# notch
Organism: Homo sapiens
Source: HGNC, functional category of intercellular communication
Parent category: receptor

Members (4):
NOTCH1, NOTCH2, NOTCH3, NOTCH4